Pathway figure: Mevalonate pathway regulates growth and proteostasis through autophagy
Paper: The mevalonate pathway as a metabolic requirement for autophagy–implications for growth control, proteostasis, and disease. Teemu P. Miettinen, et al. Mol Cell Oncol. 2016 May;3(3):e1143546. PMC4909433, F1

Caption: Mevalonate pathway regulates growth and proteostasis through autophagy. (A) The mevalonate pathway regulates autophagy at several steps, including autophagy initiation and autophagosome maturation. HMGCR is 3-hydroxy-3-methyl-glutaryl-CoA reductase, RAB11 is a small GTPase involved in vesicle transport, and the mTOR pathway is the mechanistic target of rapamycin pathway. (B) Genetic or pharmacological inhibition of the mevalonate pathway has various cellular consequences that are caused by reduced autophagy and have potential implications for human health.
